biosynthesis novo (PW124252)

Organism: Homo sapiens
Category: Metabolic

Proteins
5'-nucleotidase (NT5E, P21589)

Compounds and other labels in the diagram
1-Methylhistidine; Malate ; Promoter; tRNA(Ala)